Bluensomycin
KEGG compound C17573

Properties:
Formula: C21H39N5O14
Exact mass: 585.2494
Mol weight: 585.56

Cross-references:
CAS: 11011-72-6
PubChem: 96023918
ChEBI: 81193
J-GLOBAL: J78.084G
